# Thermogenesis
Type: phenotype
Organism: Homo sapiens
Identifier: SIGNOR-PH192

Curated causal relations that act on it:
3,3',5'-triiodothyronine (small molecule) up-regulates Thermogenesis (phenotype) (indirect).
  Evidence (PMID 24692351; Homo sapiens): TH plays a significant role in energy expenditure through both central and peripheral actions. TH maintains basal metabolic rate, facilitates adaptive thermogenesis, modulates appetite and food intake, and regulates body weight.

L-thyroxine (small molecule) up-regulates Thermogenesis (phenotype) (indirect).
  Evidence (PMID 24692351; Homo sapiens): TH plays a significant role in energy expenditure through both central and peripheral actions. TH maintains basal metabolic rate, facilitates adaptive thermogenesis, modulates appetite and food intake, and regulates body weight.